A KEGG ortholog group

This ortholog is gliotoxin/aspirochlorine biosynthesis thioredoxin reductase.
KEGG ortholog K22124
Symbol: GLIT, ACLT
EC: 1.8.1.-
